Regulated entity: UDP(3-)
Type: small molecule
Organism: Homo sapiens
Identifier: CHEBI:58223

Curated causal relations that act on it:
B4GALT1 (Beta-1,4-galactosyltransferase 1) up-regulates the quantity of UDP(3-) (small molecule) by chemical modification.
  Evidence (PMID 16157350; Homo sapiens): Beta-1,4-Galactosyltransferase-I (beta4Gal-T1) transfers galactose from UDP-galactose to N-acetylglucosamine (GlcNAc) residues of the branched N-linked oligosaccharide chains of glycoproteins.

HAS1-HAS2 hyaluronan biosynthesis complex (complex: HAS1, HAS2) up-regulates the quantity of UDP(3-) (small molecule) by chemical modification.
  Evidence (PMID 25795779; Homo sapiens): In vertebrates, hyaluronan is produced in the plasma membrane from cytosolic UDP-sugar substrates by hyaluronan synthase 1-3 (HAS1-3) isoenzymes that transfer N-acetylglucosamine (GlcNAc) and glucuronic acid (GlcUA) in alternative positions in the growing polysaccharide chain during its simultaneous extrusion into the extracellular space.

HAS2-HAS3 hyaluronan biosynthesis complex (complex: HAS3, HAS2) up-regulates the quantity of UDP(3-) (small molecule) by chemical modification.
  Evidence (PMID 25795779; Homo sapiens): In vertebrates, hyaluronan is produced in the plasma membrane from cytosolic UDP-sugar substrates by hyaluronan synthase 1-3 (HAS1-3) isoenzymes that transfer N-acetylglucosamine (GlcNAc) and glucuronic acid (GlcUA) in alternative positions in the growing polysaccharide chain during its simultaneous extrusion into the extracellular space.

Lactose synthase complex (complex: B4GALT1, LALBA) up-regulates the quantity of UDP(3-) (small molecule) by chemical modification.
  Evidence (PMID 34125364; Homo sapiens): The lactose synthase complex is formed by B4GALT1 and LALBA in the Golgi, which then joins glucose and UDP-galactose to form lactose while the UMP moiety is recycled.

D-glucopyranose (small molecule) up-regulates the quantity of UDP(3-) (small molecule) as its precursor.
  Evidence (PMID 16157350; Homo sapiens): Beta-1,4-Galactosyltransferase-I (beta4Gal-T1) transfers galactose from UDP-galactose to N-acetylglucosamine (GlcNAc) residues of the branched N-linked oligosaccharide chains of glycoproteins.

UDP-D-galactose (small molecule) up-regulates the quantity of UDP(3-) (small molecule) as its precursor.
  Evidence (PMID 16157350; Homo sapiens): Beta-1,4-Galactosyltransferase-I (beta4Gal-T1) transfers galactose from UDP-galactose to N-acetylglucosamine (GlcNAc) residues of the branched N-linked oligosaccharide chains of glycoproteins.